Schematic presentation of the signaling pathways involved in berberine-inhibited metastasis of human chondrosarcoma
Berberine Reduces the Metastasis of Chondrosarcoma by Modulating the αvβ3 Integrin and the PKCδ, c-Src, and AP-1 Signaling Pathways. Chi-Ming Wu, et al. Evid Based Complement Alternat Med. 2013;2013:423164. PMC3763569, F6

Schematic presentation of the signaling pathways involved in berberine-inhibited metastasis of human chondrosarcoma. Berberine inhibits the migration and invasion of human chondrosarcoma cells by modulating the αvβ3 integrin through PKCδ, c-Src, and AP-1 signaling pathway.

Candidate Homo sapiens genes, from OCR of the figure and alias matching: FOSB, FOSL2, JUNB, SRC, JUN, FOS, FOSL1, JUND
